ISG15 in antiviral immunity and beyond
ISG15 in antiviral immunity and beyond. Yi-Chieh Perng, et al. Nat Rev Microbiol. 2018;16(7):423-439. PMC7097117, F1

a | Induction of ubiquitin-like protein ISG15. The expression of ubiquitin-like protein ISG15 and members of the ISG15 conjugation pathway is strongly induced by type I interferons (IFNs). Upon type I interferon stimulation, interferon regulatory factor 9 (IRF9) interacts with phosphorylated signal transducer and activator of transcription 1 (STAT1) and STAT2 and forms the interferon-stimulated gene factor 3 (ISGF3) complex, which recognizes the interferon-sensitive response element (ISRE) promoters of ISG15 and its conjugation enzymes to induce their expression. During chronic viral infection, both IFNβ and type III interferons lead to the formation of an unphosphorylatyed ISGF3 (U-ISGF3) complex, which is composed of IRF9 and unphosphorylated STAT1–STAT2 (refs,), to induce the expression of a subset of interferon-stimulated genes (ISGs), including ISG15 (ref.). Additional stimuli, including lipopolysaccharide (LPS), foreign DNA or RNA, retinoic acid and DNA-damaging agents, are also able to induce the expression of ISG15. LPS was shown to induce ISG15 expression via TIR domain-containing adapter protein inducing IFNβ (TRIF; also known as TICAM1)–IRF3 signalling pathways, but this stimulation still functioned in a type I interferon-dependent manner. Retinoic acid can also induce ISG15 expression through its induction of type I interferons,. By contrast, the introduction of double-stranded RNA (dsRNA) could induce ISG15 expression via IRF3 in an interferon-independent manner. IRF3 forms a complex with CREB-binding protein (CREBBP)/p300 and binds to the ISRE elements to induce ISG15 expression,. Bacterial DNA can also induce ISG15 expression independent of type I interferon and can signal through a cytosolic surveillance pathway that requires stimulator of interferon genes protein (STING), serine/threonine-protein kinase TBK1, IRF3 and IRF7 (ref.). Notably, the expression of ISG15 and its conjugation enzymes is controlled by the ISRE elements, mediated by various IRFs. However, a recent study found that ISG15, as well as its conjugation enzymes, including ubiquitin-activating enzyme E1 homologue (UBE1L), ubiquitin/ISG15-conjugating enzyme E2 L6 (UBCH8) and E3 ubiquitin/ISG15 ligase TRIM25, possess cellular tumour antigen p53-responsive elements in their promoters. DNA-damaging (for example, ultraviolet light or doxorubicin) or agents (for example, camptothecin) induce p53, which binds to these p53-responsive elements to transactivate the ISG15 pathway. b | The ISG15 conjugation pathway. ISG15 is initially expressed as a 17 kDa precursor protein that is then processed into its mature 15 kDa form via protease cleavage,. Conjugation of ISG15, commonly referred to as ISGylation, utilizes a three-step enzymatic cascade similar to that of ubiquitination. The activating E1 enzyme UBE1L functions only in the ISG15 pathway,, forming an ATP-dependent thioester bond with ISG15 (ref.). Following activation, ISG15 is transferred to the active-site cysteine of the ubiquitin/ISG15-conjugating enzyme E2 L6 (UBCM8) (in mouse) and UBCH8 (in human),. Finally, an E3 ligase facilitates the conjugation of ISG15 to target proteins. Although several enzymes, including E3 ubiquitin-protein ligase ARIH1 and TRIM25, have been found to act as E3 ligases within the ISG15 pathway,, human HERC5 (mouse HERC6) appears to be the dominant E3 ligase that coordinates the conjugation of the majority of substrates to ISG15 (refs,–). However, during DNA-damage responses (DDRs),TRIM25 also serves as a p53-specific ISG15 E3 ligase. Notably, its corresponding E2 enzyme for ISG15 conjugation has not been identified. HERC5 associates with polyribosomes and appears to target newly synthesized proteins, including viral proteins and many interferon-induced proteins. ISGylation is also reversible via the specific removal of ISG15 from conjugated proteins by the deconjugating enzyme Ubl carboxy-terminal hydrolase 18 (USP18),. cGAS, cyclic GMP-AMP synthase; ER, endoplasmic reticulum; HCV, hepatitis C virus; IFNAR1, interferon α/β receptor 1; IFNAR2, interferon α/β receptor 2; IFNLR1, interferon-λ receptor 1; IL-10R2, interleukin-10 receptor subunit 2; JAK1, Janus kinase 1; MAVS, mitochondrial antiviral-signalling protein; RIG-I, retinoic acid-inducible gene I; ssDNA, single-stranded DNA; TLR4, Toll-like receptor 4.

Text mining of the figure suggests these Homo sapiens genes: ISG15, IFNAR2, IFNAR1, IFNLR1, TLR4, JAK1, TYK2, CGAS, IRF9, MAVS, TBK1, IRF3, IRF7, CREBBP, USP18, HERC6, HERC5, TRIM25, ARIH1
